Potassium voltage-gated channel subfamily H member 6 (gene KCNH6, UniProt Q9H252, HMDBP02245, locus 17q23.3); also called ERG-2, Eag-related protein 2, Ether-a-go-go-related gene potassium channel 2, Ether-a-go-go-related protein 2, Voltage-gated potassium channel subunit Kv11.2, hERG-2, hERG2

Organism: Homo sapiens
Location: Membrane; Multi-pass membrane protein
General function: Involved in ion channel activity
Specific function: Pore-forming (alpha) subunit of voltage-gated potassium channel. Elicits a slowly activating, rectifying current. Channel properties may be modulated by cAMP and subunit assembly
Domains: PAS (PF00989), cNMP_binding (PF00027), Ion_trans (PF00520)

Associated metabolites:
Cyclic AMP; Ibutilide (PMID 15926871, 9257085); Prazosin (PMID 15098086); Doxazosin (PMID 15098086); Miconazole (PMID 8760033, 15778703); Terazosin (PMID 15098086)

Gene Ontology:
Component: membrane; cell part
Function: ion transmembrane transporter activity; substrate-specific transmembrane transporter activity; transmembrane transporter activity; ion channel activity; cation channel activity; potassium channel activity; voltage-gated potassium channel activity; transporter activity
Process: biological regulation; ion transport; potassium ion transport; monovalent inorganic cation transport; transmembrane transport; cation transport; regulation of gene expression; regulation of biological process; transport; establishment of localization; regulation of metabolic process; regulation of macromolecule metabolic process; signal transduction; regulation of cellular process; regulation of transcription, dna-dependent; regulation of transcription

References:
PMID 14702039, PMID 15489334, PMID 12634931